Pathway: glycogen biosynthesis
Organism: Bacillus cereus (strain G9842)

Class: Glycan biosynthesis

Member: 1,4-alpha-glucan branching enzyme GlgB, gene glgB (BCG9842_B0238), UniProt B7IM37, EC 2.4.1.18
  Transfers a segment of a (1->4)-alpha-D-glucan chain to a primary hydroxy group in a similar glucan chain.
  Evidence for the pathway: by sequence model
